Protein glycosylation in Saccharomyces cerevisiae (strain ATCC 204508 / S288c) (Baker's yeast) (part 2 of 2)

Class: Protein modification

Member: Endoplasmic reticulum mannosyl-oligosaccharide 1,2-alpha-mannosidase, gene MNS1 (YJR131W), UniProt P32906, EC 3.2.1.113, 3.2.1.209
  N(4)-(alpha-D-Man-(1->2)-alpha-D-Man-(1->2)-alpha-D-Man-(1->3)-[alpha-D-Man-(1->2)-alpha-D-Man-(1->3)-[alpha-D-Man-(1->2)-alpha-D-Man-(1->6)]-alpha-D-Man-(1->6)]-beta-D-Man-(1->4)-beta-D-GlcNAc-(1->4)-beta-D-GlcNAc)-L-asparaginyl-[protein] (N-glucan mannose isomer 9A1,2,3B1,2,3) + 4 H2O = N(4)-(alpha-D-Man-(1->3)-[alpha-D-Man-(1->3)-[alpha-D-Man-(1->6)]-alpha-D-Man-(1->6)]-beta-D-Man-(1->4)-beta-D-GlcNAc-(1->4)-beta-D-GlcNAc)-L-asparaginyl-[protein] (N-glucan mannose isomer 5A1,2) + 4 beta-D-mannose [RHEA:56008] PMID:12090241
  N(4)-(alpha-D-Man-(1->2)-alpha-D-Man-(1->2)-alpha-D-Man-(1->3)-[alpha-D-Man-(1->3)-[alpha-D-Man-(1->2)-alpha-D-Man-(1->6)]-alpha-D-Man-(1->6)]-beta-D-Man-(1->4)-beta-D-GlcNAc-(1->4)-beta-D-GlcNAc)-L-asparaginyl-[protein] (N-glucan mannose isomer 8A1,2,3B1,3) + 3 H2O = N(4)-(alpha-D-Man-(1->3)-[alpha-D-Man-(1->3)-[alpha-D-Man-(1->6)]-alpha-D-Man-(1->6)]-beta-D-Man-(1->4)-beta-D-GlcNAc-(1->4)-beta-D-GlcNAc)-L-asparaginyl-[protein] (N-glucan mannose isomer 5A1,2) + 3 beta-D-mannose [RHEA:56028] PMID:12090241
  N(4)-(alpha-D-Man-(1->2)-alpha-D-Man-(1->2)-alpha-D-Man-(1->3)-[alpha-D-Man-(1->2)-alpha-D-Man-(1->3)-[alpha-D-Man-(1->2)-alpha-D-Man-(1->6)]-alpha-D-Man-(1->6)]-beta-D-Man-(1->4)-beta-D-GlcNAc-(1->4)-beta-D-GlcNAc)-L-asparaginyl-[protein] (N-glucan mannose isomer 9A1,2,3B1,2,3) + H2O = N(4)-(alpha-D-Man-(1->2)-alpha-D-Man-(1->2)-alpha-D-Man-(1->3)-[alpha-D-Man-(1->3)-[alpha-D-Man-(1->2)-alpha-D-Man-(1->6)]-alpha-D-Man-(1->6)]-beta-D-Man-(1->4)-beta-D-GlcNAc-(1->4)-beta-D-GlcNAc)-L-asparaginyl-[protein] (N-glucan mannose isomer 8A1,2,3B1,3) + beta-D-mannose [RHEA:56004] PMID:12090241
  Cofactors: Ca(2+)
  Location: Endoplasmic reticulum membrane; Single-pass type II membrane protein
  Evidence for the pathway: experimental (PMID:12090241)
Member: Alpha-1,3-mannosyltransferase MNT2, gene MNT2 (YGL257C), UniProt P53059, EC 2.4.1.-
  Location: Golgi apparatus membrane; Single-pass type II membrane protein
  Function: Mannosyltransferase involved in adding the 4th and 5th mannose residues of O-linked glycans.
Member: Alpha-1,3-mannosyltransferase MNT3, gene MNT3 (YIL014W), UniProt P40549, EC 2.4.1.-
  Location: Golgi apparatus membrane; Single-pass type II membrane protein
  Function: Mannosyltransferase involved in adding the 4th and 5th mannose residues of O-linked glycans.
Member: Dehydrodolichyl diphosphate synthase complex subunit NUS1, gene NUS1 (YDL193W), UniProt Q12063, EC 2.5.1.87
  n isopentenyl diphosphate + (2E,6E)-farnesyl diphosphate = a di-trans,poly-cis-polyprenyl diphosphate + n diphosphate [RHEA:53008] PMID:25066056
  Cofactors: Mg(2+)
  Location: Endoplasmic reticulum membrane; Single-pass membrane protein. Lipid droplet. Nucleus membrane; Single-pass membrane protein
  Evidence for the pathway: curator inference
Member: Dolichyl-diphosphooligosaccharide--protein glycosyltransferase subunit 1, gene OST1 (YJL002C), UniProt P41543
  Location: Endoplasmic reticulum membrane; Single-pass type I membrane protein
  Function: Subunit of the oligosaccharyl transferase (OST) complex that catalyzes the initial transfer of a defined glycan (Glc(3)Man(9)GlcNAc(2) in eukaryotes) from the lipid carrier dolichol-pyrophosphate to an asparagine residue within an Asn-Xaa-Ser/Thr consensus motif in nascent polypeptide chains, the first step in protein N-glycosylation. N-glycosylation occurs cotranslationally and the complex associates with the Sec61 complex at the channel-forming translocon complex that mediates protein translocation across the endoplasmic reticulum (ER). All subunits are required for a maximal enzyme activity.
  Evidence for the pathway: curator inference (PMID:9878773)
Member: Dolichyl-diphosphooligosaccharide--protein glycosyltransferase subunit OST2, gene OST2 (YOR103C), UniProt P46964
  Location: Endoplasmic reticulum membrane; Multi-pass membrane protein
  Function: Subunit of the oligosaccharyl transferase (OST) complex that catalyzes the initial transfer of a defined glycan (Glc(3)Man(9)GlcNAc(2) in eukaryotes) from the lipid carrier dolichol-pyrophosphate to an asparagine residue within an Asn-Xaa-Ser/Thr consensus motif in nascent polypeptide chains, the first step in protein N-glycosylation. N-glycosylation occurs cotranslationally and the complex associates with the Sec61 complex at the channel-forming translocon complex that mediates protein translocation across the endoplasmic reticulum (ER). All subunits are required for a maximal enzyme activity.
  Evidence for the pathway: curator inference (PMID:9878773)
Member: Dolichyl-diphosphooligosaccharide--protein glycosyltransferase subunit 3, gene OST3 (YOR085W), UniProt P48439
  Location: Endoplasmic reticulum membrane; Multi-pass membrane protein
  Function: Subunit of the oligosaccharyl transferase (OST) complex that catalyzes the initial transfer of a defined glycan (Glc(3)Man(9)GlcNAc(2) in eukaryotes) from the lipid carrier dolichol-pyrophosphate to an asparagine residue within an Asn-Xaa-Ser/Thr consensus motif in nascent polypeptide chains, the first step in protein N-glycosylation. N-glycosylation occurs cotranslationally and the complex associates with the Sec61 complex at the channel-forming translocon complex that mediates protein translocation across the endoplasmic reticulum (ER). All subunits are required for a maximal enzyme activity.
  Evidence for the pathway: curator inference (PMID:9878773)
Member: Dolichyl-diphosphooligosaccharide--protein glycosyltransferase subunit OST4, gene OST4 (YDL232W), UniProt Q99380
  Location: Endoplasmic reticulum membrane; Single-pass type III membrane protein
  Function: Subunit of the oligosaccharyl transferase (OST) complex that catalyzes the initial transfer of a defined glycan (Glc(3)Man(9)GlcNAc(2) in eukaryotes) from the lipid carrier dolichol-pyrophosphate to an asparagine residue within an Asn-Xaa-Ser/Thr consensus motif in nascent polypeptide chains, the first step in protein N-glycosylation. N-glycosylation occurs cotranslationally and the complex associates with the Sec61 complex at the channel-forming translocon complex that mediates protein translocation across the endoplasmic reticulum (ER). All subunits are required for a maximal enzyme activity.
  Evidence for the pathway: curator inference (PMID:9878773)
Member: Dolichyl-diphosphooligosaccharide--protein glycosyltransferase subunit OST5, gene OST5 (YGL226C-A), UniProt Q92316
  Location: Endoplasmic reticulum membrane; Multi-pass membrane protein
  Function: Subunit of the oligosaccharyl transferase (OST) complex that catalyzes the initial transfer of a defined glycan (Glc(3)Man(9)GlcNAc(2) in eukaryotes) from the lipid carrier dolichol-pyrophosphate to an asparagine residue within an Asn-Xaa-Ser/Thr consensus motif in nascent polypeptide chains, the first step in protein N-glycosylation. N-glycosylation occurs cotranslationally and the complex associates with the Sec61 complex at the channel-forming translocon complex that mediates protein translocation across the endoplasmic reticulum (ER). All subunits are required for a maximal enzyme activity.
  Evidence for the pathway: curator inference (PMID:9878773)
Member: Dolichyl-diphosphooligosaccharide--protein glycosyltransferase subunit OST6, gene OST6 (YML019W), UniProt Q03723
  Location: Endoplasmic reticulum membrane; Multi-pass membrane protein
  Function: Subunit of the oligosaccharyl transferase (OST) complex that catalyzes the initial transfer of a defined glycan (Glc(3)Man(9)GlcNAc(2) in eukaryotes) from the lipid carrier dolichol-pyrophosphate to an asparagine residue within an Asn-Xaa-Ser/Thr consensus motif in nascent polypeptide chains, the first step in protein N-glycosylation. N-glycosylation occurs cotranslationally and the complex associates with the Sec61 complex at the channel-forming translocon complex that mediates protein translocation across the endoplasmic reticulum (ER). All subunits are required for a maximal enzyme activity (PubMed:11580295). Can participate in redox reactions and is able to catalyze dithiol-disulfide exchange reactions with other proteins, albeit with relatively low efficiency. May form transient disulfide bonds with nascent polypeptides in the endoplasmic reticulum and thereby promote efficient glycosylation (PubMed:19549845).
  Evidence for the pathway: curator inference (PMID:9878773)
Member: Dolichyl-phosphate-mannose--protein mannosyltransferase 1, gene PMT1 (YDL095W), UniProt P33775, EC 2.4.1.109
  a di-trans,poly-cis-dolichyl beta-D-mannosyl phosphate + L-seryl-[protein] = 3-O-(alpha-D-mannosyl)-L-seryl-[protein] + a di-trans,poly-cis-dolichyl phosphate + H(+) [RHEA:17377] PMID:10764776, PMID:8367478
  a di-trans,poly-cis-dolichyl beta-D-mannosyl phosphate + L-threonyl-[protein] = 3-O-(alpha-D-mannosyl)-L-threonyl-[protein] + a di-trans,poly-cis-dolichyl phosphate + H(+) [RHEA:53396] PMID:10764776, PMID:8367478
  Location: Endoplasmic reticulum membrane; Multi-pass membrane protein
  Function: Protein O-mannosyltransferase involved in O-glycosylation which is essential for cell wall rigidity. Forms a heterodimeric complex with PMT2 and more rarely with PMT3 to transfer mannose from Dol-P-mannose to Ser or Thr residues on proteins. The PMT1-PMT2 complex participates in oxidative protein folding, ER-associated protein degradation (ERAD), as well as ER export. Required for incorporation of proteins in the cell wall.
  Evidence for the pathway: curator inference
Member: Dolichyl-phosphate-mannose--protein mannosyltransferase 2, gene PMT2 (YAL023C), UniProt P31382, EC 2.4.1.109
  a di-trans,poly-cis-dolichyl beta-D-mannosyl phosphate + L-seryl-[protein] = 3-O-(alpha-D-mannosyl)-L-seryl-[protein] + a di-trans,poly-cis-dolichyl phosphate + H(+) [RHEA:17377] PMID:8543034
  a di-trans,poly-cis-dolichyl beta-D-mannosyl phosphate + L-threonyl-[protein] = 3-O-(alpha-D-mannosyl)-L-threonyl-[protein] + a di-trans,poly-cis-dolichyl phosphate + H(+) [RHEA:53396] PMID:8543034
  Location: Endoplasmic reticulum membrane; Multi-pass membrane protein
  Function: Protein O-mannosyltransferase involved in O-glycosylation which is essential for cell wall rigidity. Forms a heterodimeric complex with PMT2 and more rarely with PMT5 to transfer mannose from Dol-P-mannose to Ser or Thr residues on proteins. The PMT1-PMT2 complex participates in oxidative protein folding, ER-associated protein degradation (ERAD), as well as ER export.
  Evidence for the pathway: curator inference
Member: Dolichyl-phosphate-mannose--protein mannosyltransferase 3, gene PMT3 (YOR321W), UniProt P47190, EC 2.4.1.109
  a di-trans,poly-cis-dolichyl beta-D-mannosyl phosphate + L-seryl-[protein] = 3-O-(alpha-D-mannosyl)-L-seryl-[protein] + a di-trans,poly-cis-dolichyl phosphate + H(+) [RHEA:17377]
  a di-trans,poly-cis-dolichyl beta-D-mannosyl phosphate + L-threonyl-[protein] = 3-O-(alpha-D-mannosyl)-L-threonyl-[protein] + a di-trans,poly-cis-dolichyl phosphate + H(+) [RHEA:53396]
  Location: Endoplasmic reticulum membrane; Multi-pass membrane protein
  Evidence for the pathway: curator inference
Member: Dolichyl-phosphate-mannose--protein mannosyltransferase 4, gene PMT4 (YJR143C), UniProt P46971, EC 2.4.1.109
  a di-trans,poly-cis-dolichyl beta-D-mannosyl phosphate + L-seryl-[protein] = 3-O-(alpha-D-mannosyl)-L-seryl-[protein] + a di-trans,poly-cis-dolichyl phosphate + H(+) [RHEA:17377] PMID:17470820
  a di-trans,poly-cis-dolichyl beta-D-mannosyl phosphate + L-threonyl-[protein] = 3-O-(alpha-D-mannosyl)-L-threonyl-[protein] + a di-trans,poly-cis-dolichyl phosphate + H(+) [RHEA:53396] PMID:17470820
  Location: Endoplasmic reticulum membrane; Multi-pass membrane protein
  Evidence for the pathway: curator inference
Member: Dolichyl-phosphate-mannose--protein mannosyltransferase 5, gene PMT5 (YDL093W), UniProt P52867, EC 2.4.1.109
  a di-trans,poly-cis-dolichyl beta-D-mannosyl phosphate + L-seryl-[protein] = 3-O-(alpha-D-mannosyl)-L-seryl-[protein] + a di-trans,poly-cis-dolichyl phosphate + H(+) [RHEA:17377]
  a di-trans,poly-cis-dolichyl beta-D-mannosyl phosphate + L-threonyl-[protein] = 3-O-(alpha-D-mannosyl)-L-threonyl-[protein] + a di-trans,poly-cis-dolichyl phosphate + H(+) [RHEA:53396]
  Location: Endoplasmic reticulum membrane; Multi-pass membrane protein
  Evidence for the pathway: curator inference
Member: Dolichyl-phosphate-mannose--protein mannosyltransferase 6, gene PMT6 (YGR199W), UniProt P42934, EC 2.4.1.109
  a di-trans,poly-cis-dolichyl beta-D-mannosyl phosphate + L-seryl-[protein] = 3-O-(alpha-D-mannosyl)-L-seryl-[protein] + a di-trans,poly-cis-dolichyl phosphate + H(+) [RHEA:17377] PMID:18182384, PMID:9184828
  a di-trans,poly-cis-dolichyl beta-D-mannosyl phosphate + L-threonyl-[protein] = 3-O-(alpha-D-mannosyl)-L-threonyl-[protein] + a di-trans,poly-cis-dolichyl phosphate + H(+) [RHEA:53396] PMID:18182384, PMID:9184828
  Location: Endoplasmic reticulum membrane; Multi-pass membrane protein
  Function: Protein O-mannosyltransferase involved in O-glycosylation which is essential for cell wall rigidity. Transfers mannose from Dol-P-mannose to Ser or Thr residues on proteins.
  Evidence for the pathway: curator inference
Member: Probable dolichyl-phosphate-mannose--protein mannosyltransferase 7, gene PMT7 (YDR307W), UniProt Q06644, EC 2.4.1.109
  a di-trans,poly-cis-dolichyl beta-D-mannosyl phosphate + L-seryl-[protein] = 3-O-(alpha-D-mannosyl)-L-seryl-[protein] + a di-trans,poly-cis-dolichyl phosphate + H(+) [RHEA:17377]
  a di-trans,poly-cis-dolichyl beta-D-mannosyl phosphate + L-threonyl-[protein] = 3-O-(alpha-D-mannosyl)-L-threonyl-[protein] + a di-trans,poly-cis-dolichyl phosphate + H(+) [RHEA:53396]
  Location: Endoplasmic reticulum membrane; Multi-pass membrane protein
  Function: Probable protein O-mannosyltransferase involved in O-glycosylation which is essential for cell wall rigidity. Transfers mannose from Dol-P-mannose to Ser or Thr residues on proteins.
  Evidence for the pathway: curator inference
Member: Dehydrodolichyl diphosphate synthase complex subunit RER2, gene RER2 (YBR002C), UniProt P35196, EC 2.5.1.87
  n isopentenyl diphosphate + (2E,6E)-farnesyl diphosphate = a di-trans,poly-cis-polyprenyl diphosphate + n diphosphate [RHEA:53008] PMID:25066056, PMID:9858571
  Cofactors: Mg(2+)
  Location: Endoplasmic reticulum membrane; Peripheral membrane protein
  Function: With NUS1, forms the dehydrodolichyl diphosphate synthase (DDS) complex, an essential component of the dolichol monophosphate (Dol-P) biosynthetic machinery. Adds multiple copies of isopentenyl pyrophosphate (IPP) to farnesyl pyrophosphate (FPP) to produce dehydrodolichyl diphosphate (Dedol-PP), a precursor of dolichol which is utilized as a sugar carrier in protein glycosylation in the endoplasmic reticulum (ER).
  Evidence for the pathway: curator inference
Member: Man(5)GlcNAc(2)-PP-dolichol translocation protein RFT1, gene RFT1 (YBL020W), UniProt P38206
  Location: Endoplasmic reticulum membrane; Multi-pass membrane protein
  Function: Intramembrane glycolipid transporter that operates in the biosynthetic pathway of dolichol-linked oligosaccharides, the glycan precursors employed in protein asparagine (N)-glycosylation. The sequential addition of sugars to dolichol pyrophosphate produces dolichol-linked oligosaccharides containing fourteen sugars, including two GlcNAcs, nine mannoses and three glucoses. Once assembled, the oligosaccharide is transferred from the lipid to nascent proteins by oligosaccharyltransferases. The assembly of dolichol-linked oligosaccharides begins on the cytosolic side of the endoplasmic reticulum membrane and finishes in its lumen. RFT1 could mediate the translocation of the cytosolically oriented intermediate DolPP-GlcNAc2Man5, produced by ALG11, into the ER lumen where dolichol-linked oligosaccharides assembly continues (PubMed:11807558). However, the intramembrane lipid transporter activity could not be confirmed in vitro (PubMed:18668045).
  Evidence for the pathway: experimental (PMID:11807558)
Member: Dolichol kinase, gene SEC59 (YMR013C), UniProt P20048, EC 2.7.1.108
  a di-trans,poly-cis-dolichol + CTP => a di-trans,poly-cis-dolichyl phosphate + CDP + H(+) [RHEA:13133] PMID:12213788, PMID:1323123, PMID:2657387
  Location: Endoplasmic reticulum membrane; Multi-pass membrane protein
  Evidence for the pathway: experimental (PMID:12213788, PMID:2657387, PMID:9169872)
Member: Dehydrodolichyl diphosphate synthase complex subunit SRT1, gene SRT1 (YMR101C), UniProt Q03175, EC 2.5.1.87
  n isopentenyl diphosphate + (2E,6E)-farnesyl diphosphate = a di-trans,poly-cis-polyprenyl diphosphate + n diphosphate [RHEA:53008] PMID:25066056
  Cofactors: Mg(2+)
  Location: Lipid droplet
  Evidence for the pathway: curator inference
Member: Dolichyl-diphosphooligosaccharide--protein glycosyltransferase subunit STT3, gene STT3 (YGL022W), UniProt P39007, EC 2.4.99.18
  a di-trans,poly-cis-dolichyl diphosphooligosaccharide + L-asparaginyl-[protein] = N(4)-(oligosaccharide-(1->4)-N-acetyl-beta-D-glucosaminyl-(1->4)-N-acetyl-beta-D-glucosaminyl)-L-asparaginyl-[protein] + a di-trans,poly-cis-dolichyl diphosphate + H(+) [RHEA:22980] PMID:11580295
  Cofactors: Mg(2+), Mn(2+)
  Location: Endoplasmic reticulum membrane; Multi-pass membrane protein
  Function: Catalytic subunit of the oligosaccharyl transferase (OST) complex that catalyzes the initial transfer of a defined glycan (Glc(3)Man(9)GlcNAc(2) in eukaryotes) from the lipid carrier dolichol-pyrophosphate to an asparagine residue within an Asn-Xaa-Ser/Thr consensus motif in nascent polypeptide chains, the first step in protein N-glycosylation. N-glycosylation occurs cotranslationally and the complex associates with the Sec61 complex at the channel-forming translocon complex that mediates protein translocation across the endoplasmic reticulum (ER). All subunits are required for a maximal enzyme activity (PubMed:12359722). This subunit contains the active site and the acceptor peptide and donor lipid-linked oligosaccharide (LLO) binding pockets (PubMed:29301962).
  Evidence for the pathway: curator inference (PMID:12359722)
Member: Dolichyl-diphosphooligosaccharide--protein glycosyltransferase subunit SWP1, gene SWP1 (YMR149W), UniProt Q02795
  Location: Endoplasmic reticulum membrane; Multi-pass membrane protein
  Function: Subunit of the oligosaccharyl transferase (OST) complex that catalyzes the initial transfer of a defined glycan (Glc(3)Man(9)GlcNAc(2) in eukaryotes) from the lipid carrier dolichol-pyrophosphate to an asparagine residue within an Asn-Xaa-Ser/Thr consensus motif in nascent polypeptide chains, the first step in protein N-glycosylation. N-glycosylation occurs cotranslationally and the complex associates with the Sec61 complex at the channel-forming translocon complex that mediates protein translocation across the endoplasmic reticulum (ER). All subunits are required for a maximal enzyme activity.
  Evidence for the pathway: curator inference (PMID:9878773)
Member: Dolichyl-diphosphooligosaccharide--protein glycosyltransferase subunit WBP1, gene WBP1 (YEL002C), UniProt P33767
  Location: Endoplasmic reticulum membrane; Single-pass type I membrane protein
  Function: Subunit of the oligosaccharyl transferase (OST) complex that catalyzes the initial transfer of a defined glycan (Glc(3)Man(9)GlcNAc(2) in eukaryotes) from the lipid carrier dolichol-pyrophosphate to an asparagine residue within an Asn-Xaa-Ser/Thr consensus motif in nascent polypeptide chains, the first step in protein N-glycosylation. N-glycosylation occurs cotranslationally and the complex associates with the Sec61 complex at the channel-forming translocon complex that mediates protein translocation across the endoplasmic reticulum (ER). All subunits are required for a maximal enzyme activity.
  Evidence for the pathway: curator inference (PMID:9878773)
Member: Golgi apyrase, gene YND1 (YER005W), UniProt P40009, EC 3.6.1.5
  a ribonucleoside 5'-triphosphate + 2 H2O = a ribonucleoside 5'-phosphate + 2 phosphate + 2 H(+) [RHEA:36795] PMID:10954728, PMID:16227198
  Cofactors: Ca(2+), Mg(2+), Mn(2+)
  Regulation: Activity is inhibited both by interaction with VMA13 and by V-ATPase acidification of the lumen. The activity of VMA13 is not required for YND1 inhibition.
  Location: Golgi apparatus. Membrane; Single-pass membrane protein
Member: Probable mannosyltransferase YUR1, gene YUR1 (YJL139C), UniProt P26725, EC 2.4.1.-
  Location: Golgi apparatus membrane; Single-pass type II membrane protein
  Function: Possible glycosyltransferase involved in N-linked glycosylation. Transfers an alpha-D-mannosyl residue from GDP-mannose into lipid-linked oligosaccharide, forming an alpha-(1->2)-D-mannosyl-D-mannose linkage.
